EC 1.1.3.6: cholesterol oxidase (BRENDA) (part 4 of 11)
Reaction: cholesterol + O2 = cholest-5-en-3-one + H2O2

Cofactors:
- FAD; Streptomyces hygroscopicus, gamma proteobacterium Y-134, Streptomyces luridus, Streptomyces natalensis, Brevibacterium sterolicum, Streptomyces sp., Pseudomonas fluorescens, Streptomyces virginiae, Rhodococcus sp., Mycolicibacterium neoaurum, Bordetella sp., Pseudomonas aeruginosa, Streptomyces sp. NCIM 5500, Mycobacterium tuberculosis, Streptomyces sp. SA-COO [Gadda 1997, Isobe 2003b, Hejazi 2007a, Nesbitt 2007, Piubelli 2008, Caldinelli 2008, Lyubimov 2009, Saxena 2010, Li 2010, Fernandez de Las Heras 2011, Ghasemian 2009, Yao 2013, Liu 2014, Kaur 2015, Niwas 2014, Doukyu 2015, Pathak 2015, Klink 2013, Kasabe 2015, Yu 2017]
- FAD (1 mol of FAD per mol of protein); Brevibacterium sterolicum [Uwajima 1974]
- FAD (both as a covalently or noncovalently bound cofactor); Arthrobacter sp., Mycobacterium sp., Nocardia rhodochrous, Nocardia erythropolis, Rhodococcus equi, Schizophyllum commune, Pseudomonas spp., Streptomyces violascens, Streptoverticillum cholesterolicum, Brevibacterium sterolicum [Pollegioni 2009]
- FAD (combined quantum mechanical and molecular mechanical simulations of one- and two-electron reduction potentials of flavin cofactor); Streptomyces sp. [Bhattacharyya 2007]
- FAD (covalently bound in His-tagged recombinant enzyme); Brevibacterium sterolicum [Croteau 1996, Pollegioni 1999b]
- FAD (covalently linked); Brevibacterium sterolicum [Vrielink 2009]
- FAD (covalently linked to His69 in a second enzyme form); Brevibacterium sterolicum [Motteront 2001]
- FAD (dependent on); Pseudomonas aeruginosa, Pseudomonas sp., Pimelobacter simplex, Arthrobacter sp., Nocardia sp., Streptomyces fradiae, Nocardia rhodochrous, Schizophyllum commune, Streptomyces violascens, Corynebacterium cholesterolicum, Burkholderia pseudomallei, uncultured Gammaproteobacteria bacterium, Streptomyces sp., Rhodococcus equi, Streptomyces avermitilis, Streptomyces griseus, Streptomyces natalensis, Corynebacterium urealyticum, Nocardia farcinica, Mycobacterium leprae, Mycobacterium tuberculosis, Streptomyces coelicolor, Rhodococcus erythropolis, Burkholderia cepacia, Burkholderia thailandensis, Paraburkholderia xenovorans, Chromobacterium sp., Streptoverticillium cholesterolieum, Brevibacterium sterolicum [Doukyu 2009]
- FAD (dependent on, the enzyme contains a Rossmann fold (xh)2GxGxxGx(xxh)2(x) FAD binding site, where x is any amino acid and h an hydrophobic one, between V44 and E70 in the N-terminal region. CgChoA belongs to the non-covalent FAD-dependent enzymes belonging to the class I family. Residues N503 and Y464 are required for stabilization of the reduced form cofactor-enzyme binding); Chryseobacterium gleum [Reiss 2014]
- FAD (distortion of flavin geometry is linked to ligand binding in cholesterol oxidase); Streptomyces sp. [Lyubimov 2007]
- FAD (enzyme contains 1 mol of FAD per mole of protein); Chromobacterium sp. DS-1 [Doukyu 2008]
- FAD (exogenous addition increases activity); Pseudomonas sp. [Lee 1989]
- FAD (firmly bound); Brevibacterium sterolicum, Schizophyllum commune [Uwajima 1978, Fukuyama 1979]
- FAD (flavoenzyme, FAD is covalently linked to His69); Brevibacterium sterolicum [Caldinelli 2005]
- FAD (flavoprotein); Brevibacterium sterolicum, Schizophyllum commune [Uwajima 1974, Uwajima 1978, Fukuyama 1979, Uwajima 1973]
- FAD (isozyme ChoM1 contains a typical consensus sequence (GXGXXGXXXAXXXXXXG) in the FAD-binding site, which is located near the N-terminal end at amino acids 11-27); Mycolicibacterium neoaurum [Shao 2015]
- FAD (isozyme ChoM2 contains a typical consensus sequence (GXGXXGXXXAXXXXXXG) in the FAD-binding site, which is located near the N-terminal end at amino acids 45-61); Mycolicibacterium neoaurum [Shao 2015]
- FAD (non-covalently bound); Streptomyces hygroscopicus [Pollegioni 1999b]
- FAD (non-covalently bound in native enzyme); Brevibacterium sterolicum [Gadda 1997]
- FAD (noncovalently bound to the enzyme); Streptomyces hygroscopicus [Vrielink 2009]
- FAD (responsible for electron transfer to O2); Streptomyces sp. [Kojima 2013]
- FAD (the FAD cofactor is covalently attached to the protein); Chromobacterium sp. [Sagermann 2010]
- FAD (the structure of the dithionite-reduced enzyme reveals a sulfite molecule covalently bound to the FAD cofactor. The hydride transfer generates a tetrahedral geometry about the flavin N5 atom); Streptomyces sp. SA-COO [Golden 2014]
- FAD (the type II cholesterol oxidase fully active enzyme contains covalently bound FAD); Brevibacterium sterolicum [Volonte 2010]
- flavin; Brevibacterium sterolicum [Fujishiro 2002]
- FMN (covalently bound); uncultured Gammaproteobacteria bacterium [Pollegioni 2009]

Metals and ions:
- 1 mM of Ca2+, Mg2+, Mn2+, Ni2+, Fe2+, and Zn2+ have no obvious effect on the enzyme activity.No effect by EDTA; Pseudomonas aeruginosa [Doukyu 2015]
- Ag+ scarcely influences the activity of the enzyme; Chromobacterium sp. [Doukyu 2009]
- contains no metal ions; Brevibacterium sterolicum [Uwajima 1974]
- no or poor effects at 5 mM by Ca2+, Zn2+, Mg2+, and Fe2+; Streptomyces sp. [Niwas 2013]
- no or poor effects by Na+, K+, Ni2+, and Ca2+, and EDTA; Mycolicibacterium neoaurum [Shao 2015]
- the enzyme activity is unaffected or poorly affected by Ca2+, Mg2+, Mn2+, and EDTA; Rhodococcus sp. [Kasabe 2015]
- Ag+ (1 mM, 1 h 30°C, partially reduced the activity to 88%); Rhodococcus erythropolis [Doukyu 2020]
- Ba2+ (activates slightly at 1 mM); Bordetella sp. [Lin 2010]
- Ca2+ (15% activation at 1 mM); Bordetella sp. [Lin 2010]
- Co2+ (10% activation at 1 mM); Bordetella sp. [Lin 2010]
- Co2+ (activates 3.6% at 5 mM); Streptomyces sp. [Niwas 2013]
- Cu2+ (1 mM, 1 h 30°C, partially reduced the activity to 62%); Rhodococcus erythropolis [Doukyu 2020]
- Cu2+ (1 mM, 1 h 30°C, partially reduced the activity to 88%); Rhodococcus erythropolis [Doukyu 2020]
- Cu2+ (activates 2.19fold at 1 mM); Bordetella sp. [Lin 2010]
- Cu2+ (activates 3fold at 5 mM); Streptomyces sp. [Niwas 2013]
- Fe3+ (activates slightly at 1 mM); Bordetella sp. [Lin 2010]
- K+ (activates slightly at 1 mM); Bordetella sp. [Lin 2010]
- Li+ (activates slightly at 1 mM); Bordetella sp. [Lin 2010]
- Mg2+ (activates 58% at 1 mM); Mycolicibacterium neoaurum [Shao 2015]
- Mg2+ (activates slightly at 1 mM); Bordetella sp. [Lin 2010]
- MgCl2 (1 mM, 30 min at 4°C, activation to 113% of control); gamma proteobacterium Y-134 [Isobe 2003a]
- MgSO4 (stimulates the enzyme activity); Streptomyces sp. AKHSS [Alapati 2020]
- Mn2+; Pseudomonas sp. [Lee 1989]
- Mn2+ (1 mM, 1 h 30°C, partially reduced the activity to 63%); Rhodococcus erythropolis [Doukyu 2020]
- Mn2+ (25% activation at 1 mM); Bordetella sp. [Lin 2010]
- Mn2+ (activates); Streptomyces parvus, Mycolicibacterium neoaurum [Praveen 2011, Shao 2015]
- Mn2+ (partially activated by the addition of Mn2+); Pseudomonas sp., uncultured Gammaproteobacteria bacterium [Doukyu 2009]
- MnCl2 (1 mM, 30 min at 4°C, 35% inhibition); gamma proteobacterium Y-134 [Isobe 2003a]
- Sr2+ (activates slightly at 1 mM); Bordetella sp. [Lin 2010]
- Zn2+ (1 mM, 1 h 30°C, partially reduced the activity to 73%); Rhodococcus erythropolis [Doukyu 2020]
- Zn2+ (1 mM, 1 h 30°C, partially reduced the activity to 79%); Rhodococcus erythropolis [Doukyu 2020]
- Zn2+ (activates slightly at 1 mM); Bordetella sp. [Lin 2010]
- ZnSO4 (stimulates the enzyme activity); Streptomyces sp. AKHSS [Alapati 2020]

Activators (+):
- the bacterial COX exhibits 22 % higher activity in potassium phosphate buffer, pH 7.5, in the presence of a nonionic detergent Triton X-100 at 0.05 % v/v; Bacillus subtilis [Kumari 2016]
- acetone (3.8fold increase in activity, 1 ml solvent added to 2 ml 50 mM phosphate buffer); Burkholderia cepacia [Doukyu 2001]
- Benzene (9% activation at 0.5% w/v); Rhodococcus sp. [Kasabe 2015]
- Benzene (strain ST-200, 3fold increase in activity, 1 ml solvent added to 2 ml 50 mM phosphate buffer, pH 7.0); Pseudomonas sp. [Doukyu 1998]
- Bile salts; Pseudomonas sp. [Cheillan 1989]
- chloroform (7% activation at 0.5% w/v); Rhodococcus sp. [Kasabe 2015]
- cholic acid (stimulates without a significant change in Km in the presence of low Triton X-100 concentrations, changes the sigmoidal kinetic into normal Michaelis-Menten kinetic with reduced Km in the presence of high Triton X-100 concentrations); Brevibacterium sterolicum [Uwajima 1978]
- diphenylmethane (strain ST-200, 3.1fold increase in activity, 1 ml solvent added to 2 ml 50 mM phosphate buffer, pH 7.0); Pseudomonas sp. [Doukyu 1998]
- dodecylpoly(ethylene glycol ether)9-10 (trivial name thesit, 0.1 mM cholesterol: increase in enzyme activity in the presence of 0.1% to 2% thesit, 0.34 mM cholesterol: sharp decrease with increasing thesit concentrations); Streptomyces hygroscopicus, Brevibacterium sterolicum [Pollegioni 1999a]
- EDTA (activates); Rhodococcus erythropolis [Doukyu 2020]
- Emal 20CM (activates); Rhodococcus erythropolis [Doukyu 2020]
- ethanol (10% activation at 0.5% w/v); Rhodococcus sp. [Kasabe 2015]
- ethanol (activates 1.6fold at 10%); Streptomyces sp. [Niwas 2013]
- ethanol (enhances activity); Castellaniella sp. [Devi 2020]
- Isopropanol (15% activation at 0.5% w/v); Rhodococcus sp. [Kasabe 2015]
- Isopropanol (activates 2.3fold at 10%); Streptomyces sp. [Niwas 2013]
- Isopropanol (enhances activity); Castellaniella sp. [Devi 2020]
- Long-chain alcohols (maximum activation with decanol and undecanol, shorter and longer alcohols are less effective); Schizophyllum commune [Abe 1983]
- methanol (activates 1.15fold at 10%); Streptomyces sp. [Niwas 2013]
- NaN3 (activates slightly); Rhodococcus sp. [Kasabe 2015]
- p-xylene (strain ST-200, 3.4fold increase in activity, 1 ml solvent added to 2 ml 50 mM phosphate buffer, pH 7.0); Pseudomonas sp. [Doukyu 1998]
- phosphate ions; Streptomyces hygroscopicus [Gadda 1997]
- phosphate ions (activity is enhanced by high concentrations); Brevibacterium sterolicum [Gadda 1997]
- phosphate ions (marked increase above 90 mM); Streptomyces hygroscopicus, Brevibacterium sterolicum [Pollegioni 1999a]
- propan-2-ol (2fold increase in activity, 1 ml solvent added to 2 ml 50 mM phosphate buffer); Burkholderia cepacia [Doukyu 2001]
- propan-2-ol (maximal enzyme activity with 10%(v/v) in the presence of 500 mM potassium phosphate, decrease in activity in the presence of 50 mM potassium phosphate); Streptomyces hygroscopicus [Pollegioni 1999a]
- propylbenzene (strain ST-200, 3.2fold increase in activity, 1 ml solvent added to 2 ml 50 mM phosphate buffer, pH 7.0); Pseudomonas sp. [Doukyu 1998]
- Sarcosyl (activates); Rhodococcus erythropolis [Doukyu 2020]
- Sarcosyl (activates at 0.5% w/v); Pseudomonas aeruginosa [Doukyu 2015]
- sodium cholate (activates); Rhodococcus erythropolis [Doukyu 2020]
- sodium cholate (activates at 0.5% w/v); Pseudomonas aeruginosa [Doukyu 2015]
- Toluene (12% activation in a ration of 1:2); Pseudomonas aeruginosa [Doukyu 2015]
- Toluene (strain ST-200, 3.5fold increase in activity, 1 ml solvent added to 2 ml 50 mM phosphate buffer, pH 7.0); Pseudomonas sp. [Doukyu 1998]
- Triton X-100 (acivates 3.5fold at 0.5%); Streptomyces sp. [Niwas 2013]
- Triton X-100 (activates); Rhodococcus erythropolis [Doukyu 2020]
- Triton X-100 (activates at 0.5% w/v); Pseudomonas aeruginosa [Doukyu 2015]
- Triton X-100 (inactivates at a concentration of 0.02%); Schizophyllum commune [Fukuyama 1979]
- Triton X-100 (stimulates at concentration up to 0.2%); Nocardia rhodochrous, Pimelobacter simplex [Cheetham 1982, Liu 1988]
- Triton X-114 (acivates 2fold at 0.5%); Streptomyces sp. [Niwas 2013]
- Triton X-405 (activates); Rhodococcus erythropolis [Doukyu 2020]
- Triton X-405 (activates at 0.5% w/v); Pseudomonas aeruginosa [Doukyu 2015]
- Tween 20 (activates); Rhodococcus erythropolis [Doukyu 2020]
- Tween 20 (activates at 0.5% w/v); Pseudomonas aeruginosa [Doukyu 2015]
- Tween 80 (acivates 1.5fold at 0.5%); Streptomyces sp. [Niwas 2013]
- Tween-80 (18% activation at 0.5% w/v); Rhodococcus sp. [Kasabe 2015]

Inhibitors (-):
- not inhibited by 1% Triton X-100, 1% Tween 20, 1% sodium cholate and 1% CHAPS; Brevibacterium sterolicum, Burkholderia cepacia, Nocardia erythropolis, Pseudomonas sp. [Doukyu 2001]
- not inhibited by 10 mM cyanide or 50 mM arsenite; Mycobacterium sp. [Stadman 1953]
- not inhibited by p-chloromercuribenzoate; overview: inhibition by steroids; Streptomyces violascens [Tomioka 1976]
- the enzyme activity is unaffected or poorly affected by Tween-20, Triton X-100, sodium cholate, methanol, toluene, and ethyl acetate; Rhodococcus sp. [Kasabe 2015]
- 1-Fluoro-2,4-dinitrobenzene (0.1 mM, 71% inhibition); Streptomyces violascens [Tomioka 1976]
- 2-mercaptoethanol; Streptomyces parvus, Streptomyces sp. [Praveen 2011, Niwas 2013]
- 2-pyridylhydroxymethane sulfate (1 mM, 30 min at 4°C, 32% inhibition); gamma proteobacterium Y-134 [Isobe 2003b]
- 2-pyridylhydroxymethane sulfate (1 mM, 30 min at 4°C, 34% inhibition); gamma proteobacterium Y-134 [Isobe 2003a]
- 4-chloromercuribenzoate (85% inhibition at 0.1 mM); Rhodococcus sp. [Kasabe 2015]
- 5,10-Seco-19-nor-5-cholestyn-3,10-dione; Nocardia erythropolis [Smith 1977]
- 5alpha-Cholestan-3-one; Streptomyces violascens [Tomioka 1976]
- 5alpha-Cholestan-3beta,5alpha-diol; Streptomyces violascens [Tomioka 1976]
- 5alpha-Cholestan-3beta-ol; Streptomyces violascens [Tomioka 1976]
- 5alpha-Lanosta-8,24-dien-3beta-ol; Streptomyces violascens [Tomioka 1976]
- 5beta-Cholestan-3beta-ol; Streptomyces violascens [Tomioka 1976]
- 8-hydroxyquinoline (1 mM, 30 min at 4°C, 20% inhibition); gamma proteobacterium Y-134 [Isobe 2003b]
- 8-hydroxyquinoline (1 mM, 30 min at 4°C, 29% inhibition); gamma proteobacterium Y-134 [Isobe 2003a]
- acetone (10%, 35% loss of activity); Streptomyces rimosus [Srivastava 2018]
- acetone (85% inhibition at a ratio of 1:2 with enzyme solution); Rhodococcus sp. [Kasabe 2015]
- acetone (inhibits 43% at 10%); Streptomyces sp. [Niwas 2013]
- Ag+; Streptomyces parvus, Mycolicibacterium neoaurum [Praveen 2011, Shao 2015]
- Ag+ (75% inhibition at 0.1 mM); Rhodococcus sp. [Kasabe 2015]
- Ag+ (88% inhibition at 1 mM); Bordetella sp. [Lin 2010]
- Ag2+ (5 mM, 45% loss of activity); Streptomyces rimosus [Srivastava 2018]
- AgNO3; Streptomyces violascens, Streptomyces sp. AKHSS [Tomioka 1976, Alapati 2020]
- AgNO3 (1 mM, 100% inhibition, 0.1 mM, 62% inhibition); Brevibacterium sterolicum [Uwajima 1974]
- AgNO3 (cholesterol oxidase II); Brevibacterium sterolicum [Fujishiro 2002]
- AgNO3 (markedly inhibited by AgNO3); Brevibacterium sterolicum, Corynebacterium cholesterolicum, Streptomyces sp., Streptomyces violascens, Streptoverticillium cholesterolieum, uncultured Gammaproteobacteria bacterium [Doukyu 2009]
- Al3+; Mycolicibacterium neoaurum [Shao 2015]
- Ba2+ (5 mM, about 45% loss of activity); Castellaniella sp. [Devi 2020]
- Ba2+ (91% inhibition at 0.1 mM); Rhodococcus sp. [Kasabe 2015]
- Ba2+ (inhibits 21.4% at 5 mM); Streptomyces sp. [Niwas 2013]
- Benzene (10%, 20% loss of activity); Streptomyces rimosus [Srivastava 2018]
- Benzene (inhibits 20% at 10%); Streptomyces sp. [Niwas 2013]
- beta-mercaptoethanol (1%, 40% loss of activity); Streptomyces rimosus [Srivastava 2018]
- butanol (6% inhibition at a ratio of 1:2 with enzyme solution); Rhodococcus sp. [Kasabe 2015]
- butanol (the enzyme is inactivated by the addition of 50% (v/v) after incubation for 24 h at 37°C); Nocardia sp. [Doukyu 2009]
- butanol (the enzyme is inactivated by the addition of 50% (v/v) of butanol after incubation for 24 h at 37°C); Rhodococcus erythropolis [Doukyu 2009]
- Ca2+; Rhodococcus sp. [Kasabe 2015]
- Cd2+; Enterococcus hirae [Yehia 2015]
- chloroform; Rhodococcus erythropolis [Doukyu 2020]
- chloroform (10%, 80% loss of activity); Streptomyces rimosus [Srivastava 2018]
- chloroform (inhibits 80% at 10%); Streptomyces sp. [Niwas 2013]
- cholest-4-en-3-one; Nocardia rhodochrous [Cheetham 1982]
- cholesterol (substrate inhibition of mutant V191A); Streptomyces sp. [Kojima 2013]
- Co2+; Enterococcus hirae [Yehia 2015]
- CoCl2 (1 mM, 30 min at 4°C, 21% inhibition); gamma proteobacterium Y-134 [Isobe 2003b]
- Cu2+; Mycolicibacterium neoaurum [Shao 2015]
- Cu2+ (5 mM, about 40% loss of activity); Castellaniella sp. [Devi 2020]
- Cu2+ (69% inhibition at 0.1 mM); Rhodococcus sp. [Kasabe 2015]
- CuCl2 (1 mM, 30 min at 4°C, 29% inhibition); gamma proteobacterium Y-134 [Isobe 2003b]
- CuSO4 (1 mM, complete inhibition); Pleurotus ostreatus [Mahmoud 2007]
- CuSO4 (significant inhibition); Streptoverticillium cholesterolieum [Doukyu 2009]
- CuSO4 (slight inhibition); Streptomyces violascens [Tomioka 1976]
- Dimethylsulfoxide (the enzyme is inactivated by the addition of 50% (v/v) after incubation for 24 h at 37°C); Nocardia sp. [Doukyu 2009]
- Dimethylsulfoxide (the enzyme is inactivated by the addition of 50% (v/v) of dimethylsulfoxide after incubation for 24 h at 37°C); Rhodococcus erythropolis [Doukyu 2009]
- dithiothreitol; Streptomyces sp. [Niwas 2013]
- DMSO (10%, 11% loss of activity); Streptomyces rimosus [Srivastava 2018]
- DMSO (11% inhibition at a ratio of 1:2 with enzyme solution); Rhodococcus sp. [Kasabe 2015]
- DMSO (inhibits 5% at 10%); Streptomyces sp. [Niwas 2013]
- DTT; Streptomyces parvus [Praveen 2011]
- DTT (1%, 70% loss of activity); Streptomyces rimosus [Srivastava 2018]
- EDTA; Enterococcus hirae [Yehia 2015]
- ethyl acetate (the enzyme is inactivated by the addition of 50% (v/v) after incubation for 24 h at 37°C); Nocardia sp. [Doukyu 2009]
- ethyl acetate (the enzyme is inactivated by the addition of 50% (v/v) of ethyl acetate after incubation for 24 h at 37°C); Rhodococcus erythropolis [Doukyu 2009]
- FAD (1 mM, 30 min at 4°C, 21% inhibition); gamma proteobacterium Y-134 [Isobe 2003b]
- FAD (1 mM, 30 min at 4°C, 9% inhibition); gamma proteobacterium Y-134 [Isobe 2003a]
- Fe2+; Pseudomonas sp., Mycolicibacterium neoaurum [Lee 1989, Shao 2015]
- Fe2+ (10% inhibition at 0.1 mM); Rhodococcus sp. [Kasabe 2015]
- Fe2+ (5 mM, about 35% loss of activity); Castellaniella sp. [Devi 2020]
- Fe2+ (markedly inhibited by Fe2+); Pseudomonas sp. [Doukyu 2009]
- Fe3+; Mycolicibacterium neoaurum [Shao 2015]
- Fe3+ (88% inhibition at 0.1 mM); Rhodococcus sp. [Kasabe 2015]
- FeCl3 (1.7 mM, 95% inhibition); Streptomyces violascens [Tomioka 1976]
- FeCl3 (markedly inhibited by FeCl3); Streptomyces violascens [Doukyu 2009]
- fenpropimorph (irreversible inhibition; morpholine derivative, 50 mg/l, 50% inhibition, instantenous inhibition); Comamonas testosteroni [MacLachlan 2000]
- fenpropimorph (morpholine derivative, 50 mg/l, 50% inhibition, instantenous inhibition; reversible competitive mechanism); Streptomyces sp. [MacLachlan 2000]
- fenpropimorph (morpholine derivative, 50 mg/l, 50% inhibition, instantenous inhibition; reversible non-competitive); Nocardia erythropolis, Schizophyllum commune [MacLachlan 2000]
- FeSO4 (1.7 mM, 71% inhibition); Streptomyces violascens [Tomioka 1976]
- FeSO4 (markedly inhibited by FeSO4); Streptomyces violascens [Doukyu 2009]
- FMN (1 mM, 30 min at 4°C, 11% inhibition); gamma proteobacterium Y-134 [Isobe 2003a]
- FMN (1 mM, 30 min at 4°C, 21% inhibition); gamma proteobacterium Y-134 [Isobe 2003b]
- Hg2+; Pseudomonas sp., Streptomyces parvus, Mycolicibacterium neoaurum [Lee 1989, Praveen 2011, Shao 2015]
- Hg2+ (5 mM, 50% loss of activity); Streptomyces rimosus [Srivastava 2018]
- Hg2+ (5 mM, about 80% loss of activity); Castellaniella sp. [Devi 2020]
- Hg2+ (90% inhibition at 1 mM); Bordetella sp. [Lin 2010]
- Hg2+ (complete inhibition at 0.1 mM); Rhodococcus sp. [Kasabe 2015]
- Hg2+ (inhibits 21.8% at 5 mM); Streptomyces sp. [Niwas 2013]
- Hg2+ (markedly inhibited by Hg2+); Pseudomonas sp. [Doukyu 2009]
- Hg2+ (markedly inhibited by HgCl2); Brevibacterium sterolicum, Corynebacterium cholesterolicum, Pimelobacter simplex, Streptomyces sp., Streptomyces violascens, Streptoverticillium cholesterolieum, uncultured Gammaproteobacteria bacterium [Doukyu 2009]
- HgCl2; Streptomyces violascens, Pimelobacter simplex [Tomioka 1976, Liu 1988]
- HgCl2 (1 mM, 68% inhibition, 0.1 mM, 38% inhibition); Brevibacterium sterolicum [Uwajima 1974]
- HgCl2 (10 mM, complete inhibition); Nocardia rhodochrous [Cheetham 1982]
- HgCl2 (cholesterol oxidase II); Brevibacterium sterolicum [Fujishiro 2002]
- Iodine (0.1 mM, 91% inhibition); Streptomyces violascens [Tomioka 1976]
- iodoacetic acid (1 mM, 30 min at 4°C, 15% inhibition); gamma proteobacterium Y-134 [Isobe 2003b]
- K+; Enterococcus hirae [Yehia 2015]
- KCN; Streptomyces violascens [Tomioka 1976]
- laurylbenzenesulfonate (0.5% (w/v), complete inactivation; 0.5% (w/v), complete inactivation); Rhodococcus erythropolis [Doukyu 2020]
- Li+ (8% inhibition at 0.1 mM); Rhodococcus sp. [Kasabe 2015]
- Mg2+; Enterococcus hirae, Rhodococcus sp. [Yehia 2015, Kasabe 2015]
- MgCl2 (1 mM, 30 min at 4°C, 23% inhibition); gamma proteobacterium Y-134 [Isobe 2003b]
- MgCl2 (1 mM, complete inhibition); Pleurotus ostreatus [Mahmoud 2007]
- Mn2+ (inhibits 4.5% at 5 mM); Streptomyces sp. [Niwas 2013]
- MnCl2 (1 mM, 30 min at 4°C, 35% inhibition); gamma proteobacterium Y-134 [Isobe 2003b]
- N-bromosuccinimide (0.01 mM, 100% inhibition); Streptomyces violascens [Tomioka 1976]
- Na+ (slight inhibition at 1 mM); Bordetella sp. [Lin 2010]
- NaCl (80% residual activity with 20% NaCl (3.42 M) and 83% relative activity with 12% NaCl (2.05 M) concentration); Rhodococcus sp. [Kasabe 2015]
- NaN3; Streptomyces violascens [Tomioka 1976]
- NEM (1 mM, 30 min at 4°C, 24% inhibition); gamma proteobacterium Y-134 [Isobe 2003b]
- o-phenanthroline (1 mM, 30 min at 4°C, 26% inhibition); gamma proteobacterium Y-134 [Isobe 2003b]
- o-phenanthroline (1 mM, 30 min at 4°C, 30% inhibition); gamma proteobacterium Y-134 [Isobe 2003a]
- O2; Streptomyces sp. [Chen 2008]
- p-chloromercuribenzoate (0.01 mM, complete inhibition); Pleurotus ostreatus [Mahmoud 2007]
- p-chloromercuribenzoate (1 mM, 20% inhibition, 0.1 mM, 14% inhibition); Brevibacterium sterolicum [Uwajima 1974]
- p-chloromercuribenzoic acid (the addition of p-chloromercuribenzoic acid partially reduces the activity of the enzyme); Pimelobacter simplex [Doukyu 2009]
- Pb(OAc)2 (1 mM, complete inhibition); Pleurotus ostreatus [Mahmoud 2007]
- Pb2+; Streptomyces parvus [Praveen 2011]
- Pb2+ (5 mM, 35% loss of activity); Streptomyces rimosus [Srivastava 2018]
- PCMB (cholesterol oxidase II); Brevibacterium sterolicum [Fujishiro 2002]
- potassium cyanide (1 mM, 30 min at 4°C, 12% inhibition); gamma proteobacterium Y-134 [Isobe 2003a]
- potassium cyanide (1 mM, 30 min at 4°C, 15% inhibition); gamma proteobacterium Y-134 [Isobe 2003b]
- propan-2-ol (at 10% propan-2-ol kcat reaches 65% of that at 1.25% propan-2-ol); Streptomyces hygroscopicus [Gadda 1997]
- riboflavin (1 mM, 30 min at 4°C, 20% inhibition); gamma proteobacterium Y-134 [Isobe 2003b]
- rotenone (1 mM, 30 min at 4°C, 12% inhibition); gamma proteobacterium Y-134 [Isobe 2003b]
- Sarcosyl (1%, 56% inhibition); Streptomyces sp. [Doukyu 2001]
- Sarcosyl (1%, 88% inhibition); Brevibacterium sterolicum [Doukyu 2001]
- SDS; Castellaniella sp. [Devi 2020]
- SDS (0.1% complete inhibition); Brevibacterium sterolicum, Nocardia erythropolis, Pseudomonas sp. [Doukyu 2001]
- SDS (0.1%, 20% inhibition, 1%, 41% inhibition); Burkholderia cepacia [Doukyu 2001]
- SDS (0.5% (w/v), complete inactivation; 0.5% (w/v), complete inactivation); Rhodococcus erythropolis [Doukyu 2020]
- SDS (1%, 80% loss of activity); Streptomyces rimosus [Srivastava 2018]
- SDS (88% inhibition at 0.5% w/v); Rhodococcus sp. [Kasabe 2015]
- SDS (complete inhibition); Pseudomonas aeruginosa [Doukyu 2015]
- sodium deoxycholate; Schizophyllum commune [Fukuyama 1979]

References:
[Smith 1977] Smith, A.G.; Brooks, C.J.W. The substrate specificity and stereochemistry, reversibility and inhibition of the 3-oxo steroid DELTA 4-DELTA 5-isomerase component of cholesterol oxidase (1977), Biochem. J., 167, 121-129.
[Cheetham 1982] Cheetham, P.S.J.; Dunnill, P.; Lilly, M.D. The characterization and interconversion of three forms of cholesterol oxidase extracted from Nocardia rhodochrous (1982), Biochem. J., 201, 515-521.
[Uwajima 1974] Uwajima, T.; Yagi, H.; Terado, O. Properties of crystalline 3beta-hydroxysteroid oxidase of Brevibacterium sterolicum (1974), Agric. Biol. Chem., 38, 1149-1156.
[Tomioka 1976] Tomioka, H.; Kagawa, M.; Nakamura, S. Some enzymatic properties of 3beta-hydroxysteroid oxidase produced by Streptomyces violascens (1976), J. Biochem., 79, 903-915.
[Abe 1983] Abe, T.; Nihira, T.; Tanaka, A.; Fukui, S. Influence of long-chain primary alcohols on cholesterol oxidase from Schizophyllum commune (1983), Biochim. Biophys. Acta, 749, 69-76.
[Uwajima 1978] Uwajima, T.; Terada, O. On the kinetics of cholesterol oxidase from Brevibacterium sterolicum in the presence of detergents (1978), Agric. Biol. Chem., 42, 1453-1454.
[Fukuyama 1979] Fukuyama, M.; Miyake, Y. Purification and some properties of cholesterol oxidase from Schizophyllum commune with covalently bound flavin (1979), J. Biochem., 85, 1183-1193.
[Liu 1988] Liu, W.H.; Meng, M.H.; Chen, K.S. Purification and some properties of cholesterol oxidases produced by an inducible and a constitutive mutant of Arthrobacter simplex (1988), Agric. Biol. Chem., 52, 413-418.
[Lee 1989] Lee, S.; Rhee, H.; Tae, W.; Shin, J.; Park, B. Purification and characterization of cholesterol oxidase from Pseudomonas sp. and taxonomic study of the strain (1989), Appl. Microbiol. Biotechnol., 31, 542-546.
[Cheillan 1989] Cheillan, F.; Lafont, H.; Termine, E.; Fernandez, F.; Sauve, P.; Lesgards, G. Molecular characteristics of the cholesterol oxidase and factors influencing its activity (1989), Biochim. Biophys. Acta, 999, 233-238.
[Uwajima 1973] Uwajima, T.; Yagi, H.; Nakamura, S.; Terada, O. Isolation and crystallization of extracellular 3beta-hydroxysteroid oxidase of Brevibacterium sterolicum nov. Sp. (1973), Agric. Biol. Chem., 37, 2345-2350.
[Stadman 1953] Stadman, T.C.; Cherkes, A.; Anfinsen, C.B. Studies on the microbiological degradation of cholesterol (1953), J. Biol. Chem., 206, 511-523.
[Croteau 1996] Croteau, N.; Vrielink, A. Crystallization and preliminary x-ray analysis of cholesterol oxidase from Brevibacterium sterolicum containing covalently bound FAD (1996), J. Struct. Biol., 116, 317-319.
[Gadda 1997] Gadda, G.; Wels, G.; Pollegioni, L.; Zucchelli, S.; Amrosius, D.; Pilone, M.S.; Ghisla, S. Characterization of cholesterol oxidase from Streptomyces hygroscopicus and Brevibacterium sterolicum (1997), Eur. J. Biochem., 250, 369-376.
[Pollegioni 1999a] Pollegioni, L.; Gadda, G.; Ambrosius, D.; Ghisla, S.; Pilone, M.S. Cholesterol oxidase from Streptomyces hycroscopicus and Brevibacterium sterolicum: effect of surfactants and organic solvents on activity (1999), Biotechnol. Appl. Biochem., 30, 27-33.
[Pollegioni 1999b] Pollegioni, L.; Wels, G.; Pilone, M.S.; Ghisla, S. Kinetic mechanisms of cholesterol oxidase from Streptomyces hygroscopicus and Brevibacterium sterolicum (1999), Eur. J. Biochem., 264, 140-151.
[MacLachlan 2000] MacLachlan, J.; Wotherspoon, A.T.L.; Ansell, R.O.; Brooks, C.J.W. Cholesterol oxidase: sources, physical properties and analytical applications (2000), J. Steroid Biochem. Mol. Biol., 72, 169-195.
[Motteront 2001] Motteront, L.; Pilonet, M.S.; Molla, G.; Ghisla, S.; Pollegioni, L. Cholesterol oxidase from Brevibacterium sterolicum (2001), J. Biol. Chem., 276, 18024-18030.
[Doukyu 2001] Doukyu, N.; Aono, R. Cloning, sequence analysis and expression of a gene encoding an organic solvent- and detergent-tolerant cholesterol oxidase of Burkholderia cepacia strain ST-200 (2001), Appl. Microbiol. Biotechnol., 57, 146-152.
[Doukyu 1998] Doukyu, N.; Aono, R. Purification of extracellular cholesterol oxidase with high activity in the presence of organic solvents from Pseudomonas sp. strain ST-200 (1998), Appl. Environ. Microbiol., 64, 1929-1932.
[Fujishiro 2002] Fujishiro, K.; Uchida, H.; Shimokawa, K.; Nakano, M.; Sano, F.; Ohta, T.; Kayahara, N.; Aisaka, K.; Uwajima, T. Purification and properties of a new Brevibacterium sterolicum cholesterol oxidase produced by E. coli MM294/pnH10 (2002), FEMS Microbiol. Lett., 215, 243-248.
[Isobe 2003a] Isobe, K.; Shoji, K.; Nakanishi, Y.; Yokoe, M.; Wakao, N. Purification and some properties of cholesterol oxidase stable in detergents from gamma-Proteobacterium Y-134 (2003), J. Biosci. Bioeng., 95, 257-263.
[Isobe 2003b] Isobe, K.; Mori, N.; Wakao, N. The second cholesterol oxidase produced by gamma-Proteobacterium Y-134 (2003), J. Biosci. Bioeng., 96, 257-261.
[Caldinelli 2005] Caldinelli, L.; Iametti, S.; Barbiroli, A.; Bonomi, F.; Fessas, D.; Molla, G.; Pilone, M.S.; Pollegioni, L. Dissecting the structural determinants of the stability of cholesterol oxidase containing covalently bound flavin (2005), J. Biol. Chem., 280, 22572-22581.
[Mahmoud 2007] Mahmoud, A.E.; Abdou, H.M.; Jwanny, E.W. Extracellular Pleurotus ostreatus cholesterol oxidase. Purification and characterization (2007), Adv. Food Sci., 29, 12-20.
[Hejazi 2007a] Hejazi, M.S.; Tabar, K.K.; Azarbaijani, R.; Nobar, L.Z. Cloning and sequencing of partial segment of cholesterol oxidase encoding gene from Streptomyces luridus (2007), Ann. Microbiol., 57, 259-263.
[Doukyu 2008] Doukyu, N.; Shibata, K.; Ogino, H.; Sagermann, M. Purification and characterization of Chromobacterium sp. DS-1 cholesterol oxidase with thermal, organic solvent, and detergent tolerance (2008), Appl. Microbiol. Biotechnol., 80, 59-70.
[Chen 2008] Chen, L.; Lyubimov, A.Y.; Brammer, L.; Vrielink, A.; Sampson, N.S. The binding and release of oxygen and hydrogen peroxide are directed by a hydrophobic tunnel in cholesterol oxidase (2008), Biochemistry, 47, 5368-5377.
[Nesbitt 2007] Nesbitt, N.M.; Sampson, N.S. Antifungal tradecraft by cholesterol oxidase (2007), Chem. Biol., 14, 238-241.
[Piubelli 2008] Piubelli, L.; Pedotti, M.; Molla, G.; Feindler-Boeckh, S.; Ghisla, S.; Pilone, M.S.; Pollegioni, L. On the oxygen reactivity of flavoprotein oxidases: An oxygen access tunnel and gate in Brevibacterium sterolicum cholesterol oxidase (2008), J. Biol. Chem., 283, 24738-24747.
[Bhattacharyya 2007] Bhattacharyya, S.; Stankovich, M.T.; Truhlar, D.G.; Gao, J. Combined quantum mechanical and molecular mechanical simulations of one- and two-electron reduction potentials of flavin cofactor in water, medium-chain acyl-CoA dehydrogenase, and cholesterol oxidase (2007), J. Phys. Chem. A, 111, 5729-5742.
[Lyubimov 2007] Lyubimov, A.Y.; Heard, K.; Tang, H.; Sampson, N.S.; Vrielink, A. Distortion of flavin geometry is linked to ligand binding in cholesterol oxidase (2007), Protein Sci., 16, 2647-2656.
[Caldinelli 2008] Caldinelli, L.; Iametti, S.; Barbiroli, A.; Fessas, D.; Bonomi, F.; Piubelli, L.; Molla, G.; Pollegioni, L. Relevance of the flavin binding to the stability and folding of engineered cholesterol oxidase containing noncovalently bound FAD (2008), Protein Sci., 17, 409-419.
[Vrielink 2009] Vrielink, A.; Ghisla, S. Cholesterol oxidase: biochemistry and structural features (2009), FEBS J., 276, 6826-6843.
[Pollegioni 2009] Pollegioni, L.; Piubelli, L.; Molla, G. Cholesterol oxidase: biotechnological applications (2009), FEBS J., 276, 6857-6870.
[Lyubimov 2009] Lyubimov, A.Y.; Chen, L.; Sampson, N.S.; Vrielink, A. A hydrogen-bonding network is important for oxidation and isomerization in the reaction catalyzed by cholesterol oxidase (2009), Acta Crystallogr. Sect. D, 65, 1222-1231.
[Saxena 2010] Saxena, U.; Goswami, P. Silk mat as bio-matrix for the immobilization of cholesterol oxidase (2010), Appl. Biochem. Biotechnol., 162, 1122-1131.
[Doukyu 2009] Doukyu, N. Characteristics and biotechnological applications of microbial cholesterol oxidases (2009), Appl. Microbiol. Biotechnol., 83, 825-837.
[Li 2010] Li, B.; Wang, W.; Wang, F.; Wei, D. Cholesterol oxidase ChoL is a critical enzyme that catalyzes the conversion of diosgenin to 4-ene-3-keto steroids in Streptomyces virginiae IBL-14 (2010), Appl. Microbiol. Biotechnol., 85, 1831-1838.
[Volonte 2010] Volonte, F.; Pollegioni, L.; Molla, G.; Frattini, L.; Marinelli, F.; Piubelli, L. Production of recombinant cholesterol oxidase containing covalently bound FAD in Escherichia coli (2010), BMC Biotechnol., 10, 33.
[Sagermann 2010] Sagermann, M.; Ohtaki, A.; Newton, K.; Doukyu, N. Structural characterization of the organic solvent-stable cholesterol oxidase from Chromobacterium sp. DS-1 (2010), J. Struct. Biol., 170, 32-40.
[Fernandez de Las Heras 2011] Fernandez de Las Heras, L.; Mascaraque, V.; Garcia Fernandez, E.; Navarro-Llorens, J.M.; Perera, J.; Drzyzga, O. ChoG is the main inducible extracellular cholesterol oxidase of Rhodococcus sp. strain CECT3014 (2011), Microbiol. Res., 166, 403-418.
[Ghasemian 2009] Ghasemian, A.; Yazdi, M.; Sepehrizadeh, Z.; Yazdi, Z.; Zarrini, G. Overexpression, one-step purification, and characterization of a type II cholesterol oxidase from a local isolate Rhodococcus sp. PTCC 1633 (2009), World J. Microbiol. Biotechnol., 25, 773-779.
[Praveen 2011] Praveen, V.; Srivastava, A.; Tripathi, C.K. Purification and characterization of the enzyme cholesterol oxidase from a new isolate of Streptomyces sp. (2011), Appl. Biochem. Biotechnol., 165, 1414-1426.
[Kojima 2013] Kojima, K.; Kobayashi, T.; Tsugawa, W.; Ferri, S.; Sode, K. Mutational analysis of the oxygen-binding site of cholesterol oxidase and its impact on dye-mediated dehydrogenase activity (2013), J. Mol. Catal. B, 88, 41-46.
[Yao 2013] Yao, K.; Wang, F.; Zhang, H.; Wei, D. Identification and engineering of cholesterol oxidases involved in the initial step of sterols catabolism in Mycobacterium neoaurum (2013), Metab. Eng., 15, 75-87.
[Lin 2010] Lin, Y.; Fu, J.; Song, X. Purification and characterization of an extracellular cholesterol oxidase from a Bordetella species (2010), Process Biochem., 45, 1563-1569.
[Niwas 2013] Niwas, R.; Singh, V.; Singh, R.; Tripathi, D.; Tripathi, C.K. Production, purification and characterization of cholesterol oxidase from a newly isolated Streptomyces sp. (2013), World J. Microbiol. Biotechnol., 29, 2077-2085.
[Golden 2014] Golden, E.; Karton, A.; Vrielink, A. High-resolution structures of cholesterol oxidase in the reduced state provide insights into redox stabilization (2014), Acta Crystallogr. Sect. D, 70, 3155-3166 .
[Kumari 2016] Kumari, L.; Kanwar, S.S. Purification and characterization of an extracellular cholesterol oxidase of Bacillus subtilis isolated from Tiger excreta (2016), Appl. Biochem. Biotechnol., 178, 353-367 .
[Reiss 2014] Reiss, R.; Faccio, G.; Thoeny-Meyer, L.; Richter, M. Cloning, expression and biochemical characterization of the cholesterol oxidase CgChoA from Chryseobacterium gleum (2014), BMC Biotechnol., 14, 46 .
[Yehia 2015] Yehia, H.M.; Hassanein, W.A.; Ibraheim, S.M. Purification and characterisation of the extracellular cholesterol oxidase enzyme from Enterococcus hirae (2015), BMC Microbiol., 15, 178 .
[Liu 2014] Liu, J.; Xian, G.; Li, M.; Zhang, Y.; Yang, M.; Yu, Y.; Lv, H.; Xuan, S.; Lin, Y.; Gao, L. Cholesterol oxidase from Bordetella species promotes irreversible cell apoptosis in lung adenocarcinoma by cholesterol oxidation (2014), Cell Death Dis., 5, e1372 .
[Kaur 2015] Kaur, S.; Kaur, H.; Prasad, B.; Prasher, M. Production and optimization of cholesterol oxidase from Rhodococcus species (2015), Int. J. Pharm. Pharm. Sci., 7, 265-268 .
[Niwas 2014] Niwas, R.; Singh, V.; Singh, R.; Pant, G.; Mitra, K.; Tripathi, C.K. Cholesterol oxidase production from entrapped cells of Streptomyces sp. (2014), J. Basic Microbiol., 54, 1233-1239 .
[Doukyu 2015] Doukyu, N.; Nihei, S. Cholesterol oxidase with high catalytic activity from Pseudomonas aeruginosa Screening, molecular genetic analysis, expression and characterization (2015), J. Biosci. Bioeng., 120, 24-30 .
[Shao 2015] Shao, M.; Rao, Z.; Zhang, X.; Xu, M.; Yang, T.; Li, H.; Xu, Z.; Yang, S. Bioconversion of cholesterol to 4-cholesten-3-one by recombinant Bacillus subtilis expressing choM gene encoding cholesterol oxidase from Mycobacterium neoaurum JC-12 (2015), J. Chem. Technol. Biotechnol., 90, 1811-1820 .
[Pathak 2015] Pathak, L.; Singh, V.; Niwas, R.; Osama, K.; Khan, S.; Haque, S.; Tripathi, C.K.; Mishra, B.N. Artificial intelligence versus statistical modeling and optimization of cholesterol oxidase production by using Streptomyces sp. (2015), PLoS ONE, 10, e0137268 .
[Klink 2013] Klink, M.; Brzezinska, M.; Szulc, I.; Brzostek, A.; Kielbik, M.; Sulowska, Z.; Dziadek, J. Cholesterol oxidase is indispensable in the pathogenesis of Mycobacterium tuberculosis (2013), PLoS ONE, 8, e73333 .
[Kasabe 2015] Kasabe, P.J.; Mali, G.T.; Dandge, P.B. Assessment of alkaline cholesterol oxidase purified from Rhodococcus sp. PKPD-CL for its halo tolerance, detergent and organic solvent stability (2015), Protein Expr. Purif., 116, 30-41 .
[Devi 2020] Devi, S.; Sharma, B.; Kumar, R.; Singh Kanwar, S. Purification, characterization, and biological cytotoxic activity of the extracellular cholesterol oxidase produced by Castellaniella sp. COX (2020), J. Basic Microbiol., 60, 253-267 .
[Doukyu 2020] Doukyu, N.; Ishikawa, M. Cholesterol oxidase from Rhodococcus erythropolis with high specificity toward beta-cholestanol and pytosterols (2020), PLoS ONE, 15, e0241126 .
[Alapati 2020] Alapati, K.; Handanahal, S. Characterization of cholesterol oxidase from a marine Streptomyces sp. and its cytotoxicity (2020), Process Biochem., 89, 175-185 .
[Yu 2017] Yu, L.J.; Golden, E.; Chen, N.; Zhao, Y.; Vrielink, A.; Karton, A. Computational insights for the hydride transfer and distinctive roles of key residues in cholesterol oxidase (2017), Sci. Rep., 7, 17265 .
[Srivastava 2018] Srivastava, A.; Singh, V.; Haque, S.; Pandey, S.; Mishra, M.; Jawed, A.; Shukla, P.K.; Singh, P.K.; Tripathi, C.K.M. Response surface methodology-genetic algorithm based medium optimization, purification, and characterization of cholesterol oxidase from Streptomyces rimosus (2018), Sci. Rep., 8, 10913 .